# DNTTIP2 (deoxynucleotidyltransferase terminal interacting protein 2)

Organism: Homo sapiens
Source: CollecTRI2
Regulator class: candidate transcription cofactor
Content: signed links from curated resources and from text mining of abstracts (ExTRI2); counts in brackets are statements of an increase or a decrease

Activated targets (4):
- CDK1 (cyclin dependent kinase 1): ExTRI2; PMID 38151292
- CDK6 (cyclin dependent kinase 6): ExTRI2; PMID 38151292
- ESR1 (estrogen receptor 1): ExTRI2; PMID 15047147
- SATB1 (SATB homeobox 1): ExTRI2; PMID 38151292

Repressed targets (1):
- DNTT (DNA nucleotidylexotransferase): ExTRI2 (0 up, 2 down); PMID 12786946

Targets with no sign in the literature, given a positive sign by the database's default rules (1):
- EPO (erythropoietin): ExTRI2; PMID 9079694, 7867812
